superpathway of 4-aminobutyrate degradation (4AMINOBUTMETAB-PWY)

Organism: Pseudomonas aeruginosa PAO1
Source: PAMDB

Proteins:
4-aminobutyrate aminotransferase (gabT, PA0266); Succinate-semialdehyde dehydrogenase [NADP+] (gabD, PA0265)

Metabolites:
Water; NADH; NADPH; Hydrogen ion; NAD+; NADP+; gamma-Aminobutyric acid; succinate; alpha-Ketoglutarate; succinate semialdehyde; L-glutamate